MNXR169452: reaction in the MetaNetX namespace

Reaction: N-(12S)-hydroperoxy-(5Z,8Z,10E,14Z)-eicosatetraenoyl-gamma-aminobutanoate (MNXM163445) = O2 (MNXM735438) + N-(5Z,8Z,11Z,14Z)-eicosatetraenoyl-gamma-aminobutanoate (MNXM737026)
Mass and charge balanced.
Compounds:
- N-(12S)-hydroperoxy-(5Z,8Z,10E,14Z)-eicosatetraenoyl-gamma-aminobutanoate (MNXM163445; chebi:132075), C24H38NO5, charge -1, SMILES CCCCC/C=C\C[C@@H](/C=C/C=C\C/C=C\CCCC(=O)NCCCC(=O)[O-])OO
- O2 (MNXM735438; chebi:15379), O2, charge 0, SMILES O=O
- N-(5Z,8Z,11Z,14Z)-eicosatetraenoyl-gamma-aminobutanoate (MNXM737026; chebi:132072), C24H38NO3, charge -1, SMILES CCCCC/C=C\C/C=C\C/C=C\C/C=C\CCCC(=O)NCCCC(=O)[O-]

The same reaction in each source database:
- Rhea 50176: N-(5Z,8Z,11Z,14Z)-eicosatetraenoyl-gamma-aminobutanoate + O2 = N-(12S)-hydroperoxy-(5Z,8Z,10E,14Z)-eicosatetraenoyl-gamma-aminobutanoate
